Compound: Penicillin G
KEGG compound C05551
Also called: Benzylpenicillin

Properties
  Formula: C16H18N2O4S
  Exact mass: 334.0987
  Mol weight: 334.39

Reactions
  Penicillin G + H2O <=> 6-Aminopenicillanate + Phenylacetic acid (R04103, EC 3.5.1.11)
  Penicillin G + H2O <=> Benzylpenicilloic acid (R04318, EC 3.5.2.6)
  Isopenicillin N + Phenylacetyl-CoA + H2O <=> Penicillin G + L-2-Aminoadipate + CoA (R04868, EC 2.3.1.164)

Pathways
  Bile secretion (map04976)

Classification
  Compounds with biological roles > Antibiotics > beta-Lactams > Penams
  Prodrugs [br08324.html]

Comment
  Same as: D02336

Cross-references
  CAS: 61-33-6
  PubChem: 7885
  ChEBI: 18208
  PDB-CCD: PNN[PDBj]
  J-GLOBAL: J2.342F
